A human signalling or metabolic network element (an asterisk marks a variant)

[Definition]
(STRADA/B+STK11) -> PRKAA1/2 -> (TSC1/2+TBC1D7)

[Steps]
1) (STRADA/B+STK11) (STRADA+STRADB+STK11) activates PRKAA1/2 (PRKAA1+PRKAA2).
2) PRKAA1/2 activates (TSC1/2+TBC1D7) (TSC1+TSC2+TBC1D7).

[Genes]
STRADA; STE20 related adaptor alpha (GeneID 92335)
STRADB; STE20 related adaptor beta (GeneID 55437)
STK11; serine/threonine kinase 11 (GeneID 6794)
PRKAA1; protein kinase AMP-activated catalytic subunit alpha 1 (GeneID 5562)
PRKAA2; protein kinase AMP-activated catalytic subunit alpha 2 (GeneID 5563)
TSC1; TSC complex subunit 1 (GeneID 7248)
TSC2; TSC complex subunit 2 (GeneID 7249)
TBC1D7; TBC1 domain family member 7 (GeneID 51256)

Name of this network: STRAD/STK11- TSC signaling pathway
KEGG network element N01576, Homo sapiens
Type: Reference

[Network maps]
mTOR signaling (nt06522)

[Pathways]
mTOR signaling pathway (hsa04150)

[References]
Alessi DR et al. LKB1-dependent signaling pathways. Annu Rev Biochem 75:137-63 (2006) doi:10.1146/annurev.biochem.75.103004.142702
Zhou W et al. Dysregulation of mTOR activity through LKB1 inactivation. Chin J Cancer 32:427-33 (2013) doi:10.5732/cjc.013.10086
Osborne LR. Caveat mTOR: aberrant signaling disrupts corticogenesis. J Clin Invest 120:1392-5 (2010) doi:10.1172/JCI43030
